Pathway figure: STAT3 and epithelial–mesenchymal transitions in carcinomas
Paper: STAT3 and epithelial–mesenchymal transitions in carcinomas. Michael K Wendt, et al. JAKSTAT. 2014;3(2):e28975. PMC4024059, F1
Text mining of the figure suggests these Homo sapiens genes: EGFR, LIFR, OSMR, OSM, EGF, STAT3, SOCS3

Caption: Figure 1. The differential modes of STAT3 activation and its genomic and nongenomic functions in responsive cells. (A) The IL-6/IL-6R complex induces dimerization of the common cytokine receptor subunit, gp130 leading the sequential activation of JAK2 and STAT3. (B) OSM binds gp130 and signals through LIF receptor (LIFR)/gp130 heterodimers, or through OSM receptor (OSMR)/gp130 heterodimers to activate JAK2-STAT3. (C) Ligand-activated EGFR forms a molecular complex with STAT3, leading to its activation. (D) FN adhesion induces formation of integrin-EGFR complexes and subsequent EGFR-dependent STAT3 activation. (E) FN-induced cell adhesion is also associated with STAT3 activation via an integrin:Pyk2:JAK2 molecular complex that functions independent of EGFR. (F and G) Tyrosine-phosphorylated STAT3 dimers undergo nuclear translocation (F) where they regulate several “master” EMT transcriptional networks (G). (H) Various miRs discussed in the text either restrict (−) or enhance (+) STAT3 signaling and EMT programs by targeting molecules associated with distinct aspects of the STAT3 pathway. (I) SOCS3 inhibits STAT3 signaling via blockade of upstream signaling through interactions with gp130 and JAK family members. (J) Tyrosine-phosphorylated STAT3 can localize to focal adhesions where it interacts with focal adhesion kinase (FAK) and paxillin, and also regulates the phosphorylation status of the adaptor protein p130Cas. (K) Cytosolic STAT3 also promotes microtubule polymerization by sequestering the microtubule-destabilizing factor stathmin.
